EC 7.5.2.9: ABC-type D-galactofuranose transporter (BRENDA)

Protein in Escherichia coli: ytfQ (P39325) [Horler 2009]
Natural substrates and products in Escherichia coli: ATP + H2O + D-galactofuranose-[galactofuranose-binding protein][side 1] -> ADP + phosphate + D-galactofuranose[side 2] + [galactofuranose-binding protein][side 1] [Horler 2009]
Substrates and products in Escherichia coli: ATP + H2O + D-galactofuranose-[galactofuranose-binding protein][side 1] -> ADP + phosphate + D-galactofuranose[side 2] + [galactofuranose-binding protein][side 1] (the enzyme shows selective binding of galactofuranose over galactopyranose) [Horler 2009]; ATP + H2O + D-galactopyranose-[galactopyranose-binding protein][side 1] -> ADP + phosphate + D-galactopyranose[side 2] + [galactopyranose-binding protein][side 1] (the enzyme shows selective binding of galactofuranose over galactopyranose) [Horler 2009]
Localisation in Escherichia coli: periplasm [Horler 2009]
Subunits in Escherichia coli: x * 30000, SDS-PAGE [Horler 2009]
Crystal structure in Escherichia coli: sitting drop vapor diffusion method, using [Horler 2009]
Cloning in Escherichia coli: expressed in Escherichia coli BL21(DE3) cells [Horler 2009]
Purification in Escherichia coli: Ni-NTA column chromatography and DEAE-Sepharose column chromatography [Horler 2009]
Names used in Escherichia coli: YtfQ (substrate binding protein of the galactopyranose transporter) [Horler 2009]

References:
[Horler 2009] Horler, R.; Mueller, A.; Williamson, D.; Potts, J.; Wilson, K.; Thomas, G. Furanose-specific sugar transport. Characterization of a bacterial galactofuranose-binding protein (2009), J. Biol. Chem., 284, 31156-31163 .